Epigenetics and the Evolution of Darwin’s Finches
Epigenetics and the Evolution of Darwin’s Finches. Michael K. Skinner, et al. Genome Biol Evol. 2014 Aug;6(8):1972-1989. PMC4159007, F ig . 8.—

Epimutation-associated genes and correlated toll receptor pathway. The genes having associated epimutations in the signaling pathway presented for the different species are identified as FUL (purple), SCA (green), PAR (blue), and CRA (red) colored boxed genes.

Text mining of the figure suggests these Homo sapiens genes: PARL, FADD, TIRAP, LBP, CD14, CD40, CD6, IRAK4, CTSK, STAC
